MNXR171485: reaction in the MetaNetX namespace

Reaction: N(6)-methyl-L-lysyl(36)-[histone H3] + S-adenosyl-L-methionine = N(6),N(6)-dimethyl-L-lysyl(36)-[histone H3] + S-adenosyl-L-homocysteine
Not balanced or not checked.
Compounds:
- N(6)-methyl-L-lysyl(36)-[histone H3] (MNXM1091315; rheaG:9786)
- S-adenosyl-L-methionine (MNXM1363767; chebi:59789), C15H23N6O5S, charge 1, SMILES C[S+](CC[C@H]([NH3+])C(=O)[O-])C[C@H]1O[C@@H](N2C=NC3=C2N=CN=C3N)[C@H](O)[C@@H]1O
- N(6),N(6)-dimethyl-L-lysyl(36)-[histone H3] (MNXM1091316; rheaG:9787)
- S-adenosyl-L-homocysteine (MNXM1102167; chebi:57856), C14H20N6O5S, charge 0, SMILES NC1=NC=NC2=C1N=CN2[C@@H]1O[C@H](CSCC[C@H]([NH3+])C(=O)[O-])[C@@H](O)[C@H]1O

The same reaction in each source database:
- Rhea 60316: N(6)-methyl-L-lysyl(36)-[histone H3] + S-adenosyl-L-methionine = N(6),N(6)-dimethyl-L-lysyl(36)-[histone H3] + S-adenosyl-L-homocysteine + H(+)
